Phosphatidylinositol 3-kinase complex (PIK3C3, PIK3R4)

Organism: Homo sapiens

Subunits:
Phosphatidylinositol 3-kinase catalytic subunit type 3 (PIK3C3, UniProt Q8NEB9), EC 2.7.1.137. Catalytic subunit of the PI3K complex. Involved in the transport of lysosomal enzyme precursors to lysosomes
Phosphoinositide 3-kinase regulatory subunit 4 (PIK3R4, UniProt Q99570), EC 2.7.11.1. Regulatory subunit of the PI3K complex. May regulate membrane trafficking late in the endocytic pathway